Spib: innate immunity interactions
Curated in InnateDB. Organism: Mus musculus.

- CD40 interacts with Spib (physical association). electrophoretic mobility supershift assay, macrophage, ascites, PMID 10823830; unspecified method, PMID 10823830